Taurocholic Acid
organism not stated, Comparative Toxicogenomics Database, MeSH D013656

Taurocholic Acid results in increased expression of:
- ICAM1 (PMID 24742700)

Interactions in context:
- ABCB11 results in increased transport of Taurocholic Acid (PMID 17409513)
- Flutamide inhibits the reaction [ABCB11 results in increased transport of Taurocholic Acid] (PMID 17409513)

Effects on cell and tissue processes:
- Taurocholic Acid results in increased positive regulation of urine volume, in Kidney (PMID 10520859)
- Taurocholic Acid results in increased renal sodium excretion, in Kidney (PMID 10520859)
- Taurocholic Acid results in decreased surfactant homeostasis (PMID 38518839)
